Regulation model of miR-2c on EcR/RXR pathway
The Conserved Roles of miR-2c in the Ecdysone Signaling Pathway by Targeting EcR/RXR and Runt for Exoskeleton Formation in the Pearl Oyster Pinctada fucata martensii. Zhe Zheng, et al. Animals (Basel). 2025 Dec;15(23). PMC12691275, F6

Regulation model of miR-2c on EcR/RXR pathway. The ecdysone-mediated signaling pathway, through the EcR/RXR heterodimer, activates PmRunt, AP-1, and other downstream biomineralization-related genes, including CHS, KRMP, and TYR2. miR-2c negatively regulates multiple genes within this signaling pathway, including EcR, RXR, and PmRunt, thereby affecting the expression of various effector genes responsible for exoskeleton formation
